hercynylcysteine S-oxide lyase
Rhea reaction RHEA:42688

Enzyme classification: EC 4.4.1.36, hercynylcysteine S-oxide lyase
Equation: S-(hercyn-2-yl)-L-cysteine S-oxide + AH2 + H(+) = ergothioneine + pyruvate + A + NH4(+)
Left side:
- S-(hercyn-2-yl)-L-cysteine S-oxide [hercynylcysteine sulfoxide zwitterion]: CHEBI:82706; formula C12H20N4O5S, charge 0; SMILES C[N+](C)(C)[C@@H](Cc1c[nH]c(S(=O)C[C@H]([NH3+])C(=O)[O-])n1)C(=O)[O-]
- AH2 [hydrogen donor]: CHEBI:17499; formula H2R, charge 0; SMILES [H]*[H]
- H(+) [hydron]: CHEBI:15378; formula H, charge 1; SMILES [H+]
Right side:
- ergothioneine [ergothioneine(1+)]: CHEBI:134344; formula C9H16N3O2S, charge 1; SMILES C[N+](C)(C)[C@@H](Cc1c[nH]c(S)[nH+]1)C(=O)[O-]
- pyruvate: CHEBI:15361; formula C3H3O3, charge -1; SMILES CC(=O)C(=O)[O-]
- A [hydrogen acceptor]: CHEBI:13193; formula R, charge 0; SMILES *
- NH4(+) [ammonium]: CHEBI:28938; formula H4N, charge 1; SMILES [NH4+]
Reaction SMILES (left to right): C[N+](C)(C)[C@@H](CC1=CNC(S(=O)C[C@H]([NH3+])C(=O)[O-])=N1)C(=O)[O-].[H]*[H].[H+]>>C[N+](C)(C)[C@@H](CC1=CNC(S)=[NH+]1)C(=O)[O-].CC(=O)C(=O)[O-].*.[H][N+]([H])([H])[H]
Status: approved, chemically balanced.
Gene Ontology function: GO:1990411 hercynylcysteine sulfoxide lyase activity (ergothioneine-forming)
Cross-references: MetaCyc RXN-14428; KEGG R11023
Comment: Multi-step reaction: RHEA:52780 and RHEA:52784

Enzymes curated in Swiss-Prot (7 proteins, 7 organisms):
- Mycolicibacterium smegmatis (strain ATCC 700084 / mc(2)155) (Mycobacterium smegmatis): egtE, Hercynylcysteine sulfoxide lyase (A0R5M7; physiological direction left-to-right; experimental; PMID:26149121, PMID:38072054)
- Neurospora crassa (strain ATCC 24698 / 74-OR23-1A / CBS 708.71 / DSM 1257 / FGSC 987): egt-2, Hercynylcysteine sulfoxide lyase (A7UX13; physiological direction left-to-right; experimental; PMID:25275953, PMID:29503207)
- Aspergillus fumigatus (strain ATCC MYA-4609 / CBS 101355 / FGSC A1100 / Af293) (Neosartorya fumigata): egt2A, Hercynylcysteine sulfoxide lyase (A4D9B0; physiological direction left-to-right; by similarity)
- Aspergillus oryzae (strain ATCC 42149 / RIB 40) (Yellow koji mold): egt2, Hercynylcysteine sulfoxide lyase (Q2UF99; physiological direction left-to-right; by similarity)
- Mycobacterium tuberculosis (strain ATCC 25618 / H37Rv): egtE, Hercynylcysteine sulfoxide lyase (O69668; physiological direction left-to-right; by sequence model)
- Mycobacterium tuberculosis (strain CDC 1551 / Oshkosh): egtE, Hercynylcysteine sulfoxide lyase (Q7D515; physiological direction left-to-right; by sequence model)
- Schizosaccharomyces pombe (strain 972 / ATCC 24843) (Fission yeast): egt2, Hercynylcysteine sulfoxide lyase (O94431; physiological direction left-to-right; by similarity)

Literature: PMID:24828577, PMID:20420449, PMID:25275953, PMID:26149121
